A mathematical model
Converted automatically from a diagram. The converter did not recognize some arrows, so a reaction below may stand for an inhibition or another kind of link.

Compartments:   Monocyte (size 1); default (size 1)

Species
- MCP1 [  Monocyte]: symbol species_0; initial 0; UniProt P13500 CCL2
- CREB3L2 [default]: symbol species_1; initial 0; UniProt Q70SY1 CREB3L2
- IL10 [  Monocyte]: symbol species_2; initial 0; Ensembl ENSG00000136634
- IL1-beta [  Monocyte]: symbol species_3; initial 0; Ensembl ENSG00000125538
- a39f9 [  Monocyte]: symbol species_4; initial 0
- CREB1 [default]: symbol species_5; initial 0; UniProt P16220 CREB1
- a0221 [  Monocyte]: symbol species_6; initial 0
- AP-1 [  Monocyte]: symbol species_7; initial 0; InterPro IPR000837
- TLR4 [  Monocyte]: symbol species_8; initial 0; UniProt O00206 TLR4
- IL6 [  Monocyte]: symbol species_9; initial 0; Ensembl ENSG00000136244
- P38 MAPK (11) [default]: symbol species_10; initial 0; UniProt Q15759 MAPK11
- AKT [default]: symbol species_11; initial 0; Ensembl ENSG00000142208
- Cytokine
Release [default]: symbol species_12; initial 0
- RELB [default]: symbol species_13; initial 0; UniProt Q01201 RELB
- df8ee [  Monocyte]: symbol species_14; initial 0
- P38 MAPK (14) [default]: symbol species_15; initial 0; UniProt Q16539 MAPK14
- nucleus [  Monocyte]: symbol species_16; initial 0
- CREB5 [default]: symbol species_17; initial 0; UniProt Q02930 CREB5
- f8a7f [  Monocyte]: symbol species_18; initial 0
- P38 MAPK (14) [default]: symbol species_19; initial 0; UniProt Q16539 MAPK14
- LDL- [default]: symbol species_20; initial 0; CHEBI:192800. High content in Cer, Sph, NEFA
- NFKB1 [default]: symbol species_21; initial 0; UniProt P19838 NFKB1
- c489c [  Monocyte]: symbol species_22; initial 0
- P38 MAPK (13) [default]: symbol species_23; initial 0; UniProt O15264 MAPK13
- CREB3 [default]: symbol species_24; initial 0; UniProt O43889 CREB3
- CD14 [  Monocyte]: symbol species_25; initial 0; UniProt P08571 CD14
- NFKB2 [default]: symbol species_26; initial 0; UniProt Q00653 NFKB2
- REL [default]: symbol species_27; initial 0; UniProt Q04864 REL
- P38 MAPK (13) [default]: symbol species_28; initial 0; UniProt O15264 MAPK13
- P38 MAPK (12) [default]: symbol species_29; initial 0; UniProt P53778 MAPK12
- CREB2 [default]: symbol species_30; initial 0; UniProt P18848 ATF4. AKA ATF4
- P38 MAPK (11) [default]: symbol species_31; initial 0; UniProt Q15759 MAPK11
- CREB3L3 [default]: symbol species_32; initial 0; UniProt Q68CJ9 CREB3L3
- RELA [default]: symbol species_33; initial 0; UniProt Q04206 RELA
- PI3K [default]: symbol species_34; initial 0; InterPro IPR000403
- CREB3L4 [default]: symbol species_35; initial 0; UniProt Q8TEY5 CREB3L4
- CREB3L1 [default]: symbol species_36; initial 0; UniProt Q96BA8 CREB3L1
- P38 MAPK (12) [default]: symbol species_37; initial 0; UniProt P53778 MAPK12

Reactions
1. b3baa: df8ee [  Monocyte] => a0221 [  Monocyte]
2. idde60e24: c489c [  Monocyte] => df8ee [  Monocyte]
3. b96da: df8ee [  Monocyte] => AP-1 [  Monocyte]
4. a3af5: LDL- [default] => CD14 [  Monocyte]
5. b567d (biochemical reaction): a0221 [  Monocyte] => MCP1 [  Monocyte]
6. a3b32: df8ee [  Monocyte] => a39f9 [  Monocyte]
7. ea475: f8a7f [  Monocyte] => c489c [  Monocyte]
8. idb909b90d: LDL- [default] => TLR4 [  Monocyte]
9. ea51d (biochemical reaction): AP-1 [  Monocyte] => IL6 [  Monocyte]
10. idc42da106: TLR4 [  Monocyte] => f8a7f [  Monocyte]
11. id56c972ad (biochemical reaction): nucleus [  Monocyte] => Cytokine
Release [default]
12. b66c3: CD14 [  Monocyte] => TLR4 [  Monocyte]

This is WP5272 (SBML model, repository egonw/lipidmaps-wp-curation).

Publication: PMID 27235719

Electronegative LDL (LDL(-)) is a plasma LDL subfraction inducing induces cytokine release in monocytes by activating TLR4. The subsequent phosphorylation of p38 MAPK phosphorylation (which is higher compared to native LDL) through TLR4 and PI3k/Akt pathways activates NF-kB, AP-1 and CREB. These last three have a direct effect on four cytokines (IL1beta, IL6, IL10 and MCP1), with bold black letters for the highest level of cytokine induction, gray letters for the lowest level and regular letter for the intermediate induction.
[TRANSCRIPTION_TRANSLATION:id601ccb8c] Interaction is not connected [STIMULATION:a3b32] Invalid interaction type. [TRANSCRIPTION_TRANSLATION:ea51d] Invalid interaction type. [STIMULATION:b96da] Invalid interaction type. [STIMULATION:idc42da106] Invalid interaction type. [STIMULATION:ea475] Invalid interaction type. [STIMULATION:b66c3] Invalid interaction type. [STIMULATION:b3baa] Invalid interaction type. [TRANSCRIPTION_TRANSLATION:b567d] Invalid interaction type. [MODIFICATION:idde60e24] Invalid interaction type. [Label:bb523] Label cannot be part of reaction. Tranforming to Unknown [nucleus:ecde8] Shape can not be part of reaction. Tranforming to Unknown [HeterodimerAssociationReaction:a3af5] Reaction should contain at least 2 reactants. GraphId: a3af5 [HeterodimerAssociationReaction:idb909b90d] Reaction should contain at least 2 reactants. GraphId: idb909b90d